# IRF4 (interferon regulatory factor 4)

Organism: Homo sapiens
Source: OmniPath curated transcription factor targets

Targets, with the resources that list them (298):
- LITAF: ENCODE-distal
- IRAG2: ENCODE-distal
- FUT3: ENCODE-distal
- GATA3: ENCODE-distal
- LGALS7B: ENCODE-distal
- ITGB4: ENCODE-distal
- CCDC28B: ENCODE-distal
- FXYD3: ENCODE-distal
- CRTAM: ENCODE-distal
- CASP14: ENCODE-distal
- TRIM69: ENCODE-distal
- OPTN: ENCODE-distal
- IRF2 (interferon regulatory factor 2): DoRothEA, ENCODE-distal, ReMap
- SPIB: ENCODE-distal
- SLC35D4: DoRothEA, ENCODE-distal, ReMap
- LAMC2: ENCODE-distal
- FMN1: DoRothEA, ENCODE-distal, ReMap
- KRT6C: ENCODE-distal
- KRT14: ENCODE-distal
- HMSD: ENCODE-distal
- LCP1: ENCODE-distal
- GSDME (gasdermin E): ENCODE-distal
- CD44: DoRothEA, ENCODE-distal, ReMap
- DSG3: ENCODE-distal
- ALDH3B2: ENCODE-distal
- YAP1: ENCODE-distal
- MYO1B: ENCODE-distal
- MACC1: ENCODE-proximal
- LYPD5: ENCODE-distal
- CCNK: ENCODE-distal
- CRCT1: ENCODE-distal
- WDR54: ENCODE-distal
- MS4A1: ARACNe-GTEx, CollecTRI, DoRothEA, TRRUST; PMID 19769942
- FCER2: ARACNe-GTEx, CollecTRI, DoRothEA, ENCODE-distal, SIGNOR, TRRUST; PMID 11342629
- MAP3K5: DoRothEA, ENCODE-distal, ReMap
- SULT2B1: ENCODE-distal
- TRAF3: ENCODE-distal
- HVCN1: ENCODE-distal
- SERINC2 (serine incorporator 2): ENCODE-distal
- PLEK: DoRothEA, ENCODE-distal, ReMap
- CNFN: ENCODE-distal
- CD19: ENCODE-distal
- ANXA3: ENCODE-distal
- TLR1: ENCODE-distal
- CAPS: ENCODE-distal
- ANO1: ENCODE-distal
- IGFL1: ENCODE-distal
- THBS1: ENCODE-distal
- KRT1: ENCODE-distal
- GPR55: ENCODE-distal
- GFI1: ENCODE-distal
- TNS4 (tensin 4): ENCODE-distal
- HOXC6: ENCODE-distal
- CD70: ENCODE-distal
- TFPI2: ENCODE-distal
- DMRT2: ENCODE-distal
- GPR132: ENCODE-distal
- ALOX15B: ENCODE-distal
- SYTL2: ENCODE-distal
- SERPINE2: ENCODE-distal
- CALML3: ENCODE-distal
- SERPINB5: ENCODE-distal
- TSPOAP1 (TSPO associated protein 1): ENCODE-proximal
- A2ML1: ENCODE-distal
- ZCCHC7: ENCODE-distal
- WWOX: ENCODE-distal
- BCL6: CollecTRI, DoRothEA, TRRUST; PMID 17785200
- P2RY10: ENCODE-distal
- GJB5: ENCODE-distal
- BCL2A1: ENCODE-distal
- SDR42E1: ENCODE-distal
- HCST: ENCODE-distal
- CRYBG1: ENCODE-distal
- HOXC5 (homeobox C5): ENCODE-distal
- FGD2: ENCODE-distal
- NPNT: ENCODE-distal
- PTPRC (protein tyrosine phosphatase receptor type C): ENCODE-distal
- SPN (sialophorin): ENCODE-distal
- CAPG: ENCODE-distal
- RECQL5: ENCODE-distal
- OFD1: ENCODE-distal
- CEACAM6: ENCODE-distal
- EPS15L1 (epidermal growth factor receptor pathway substrate 15 like 1): ENCODE-distal
- DLK2: ENCODE-distal
- TMEM150C: ENCODE-distal
- C16orf54: ENCODE-distal
- APP: ENCODE-distal
- SP140: ARACNe-GTEx, DoRothEA, ENCODE-distal, ReMap
- PKP1: ENCODE-distal
- LSR: ENCODE-distal
- IFI27: ENCODE-distal
- MMP10: ENCODE-distal
- KRT15: ENCODE-distal
- CTSV: ENCODE-distal
- DMKN: ENCODE-distal
- INPP4B: ENCODE-distal
- ST6GALNAC2: ENCODE-distal
- ARHGAP32: ENCODE-distal
- MAD1L1: ENCODE-distal
- KRT31: ENCODE-distal
- CD37: ENCODE-distal
- CSF2: ENCODE-distal
- TMEM79: ENCODE-distal
- ALOX5AP (arachidonate 5-lipoxygenase activating protein): ENCODE-distal
- AGR3: ENCODE-distal
- EIF4A2: ENCODE-distal
- TMEM119: ENCODE-distal
- PTPRE: ENCODE-distal
- LAT: ENCODE-distal
- ARHGAP27: ENCODE-distal
- GJB3: ENCODE-distal
- CD59: ENCODE-distal
- ADTRP: DoRothEA, ENCODE-distal, ReMap
- SLC13A3: ENCODE-distal
- GPR18: ENCODE-distal
- TP53AIP1: ENCODE-distal
- SBSN: ENCODE-distal
- IKZF3: ARACNe-GTEx, DoRothEA, ENCODE-distal, ReMap
- LAMA3: ENCODE-distal
- GNA15: ENCODE-distal
- DUOX1: ENCODE-distal
- CALCR: ENCODE-distal
- AMZ1: ENCODE-distal
- RHCG: ENCODE-distal
- C1orf116: ENCODE-distal
- IL16: DoRothEA, ENCODE-proximal, HOCOMOCO, ReMap
- EBI3: ENCODE-distal
- NUCLEOLIN: ENCODE-distal
- TRAPPC2L (trafficking protein particle complex subunit 2L): ENCODE-distal
- KRTDAP (keratinocyte differentiation associated protein): ENCODE-distal
- KLK8: ENCODE-distal
- KLC3: ENCODE-distal
- ST14 (ST14 transmembrane serine protease matriptase): ENCODE-distal
- SEMA3E: ENCODE-distal
- CYB561: ENCODE-distal
- KRT18: ENCODE-distal
- NAPSA: ENCODE-distal
- NECTIN4: ENCODE-distal
- DUOXA1: ENCODE-distal
- PPM1D: ENCODE-distal
- PROM2: ENCODE-distal
- ITGB7: ARACNe-GTEx, DoRothEA, ENCODE-distal, HOCOMOCO, ReMap
- STX17: ENCODE-distal
- POU2F2 (POU class 2 homeobox 2): DoRothEA, ENCODE-distal, ReMap
- RAB38: ENCODE-distal
- IRF3: CollecTRI, DoRothEA, TRRUST; PMID 19955181
- KRT4: ENCODE-distal
- RFTN1: DoRothEA, ENCODE-proximal, ReMap
- FERMT1: ENCODE-distal
- IGFL3: ENCODE-distal
- JUP (junction plakoglobin): ENCODE-distal
- SERPINB3: ENCODE-distal
- KRT13 (keratin 13): ENCODE-distal
- BCAS1: ENCODE-distal
- APLP2: ENCODE-distal
- MMACHC: ENCODE-proximal
- EHF: ENCODE-distal
- NKG7: ENCODE-distal
- GSC: ENCODE-distal
- IQCE: ENCODE-distal
- SERPINB7: ENCODE-distal
- GSDMA: ENCODE-distal
- RCL1: ENCODE-distal
- GRHL3 (grainyhead like transcription factor 3): ENCODE-distal
- CD79A: ENCODE-distal
- ICOS: ENCODE-distal
- CLNK: DoRothEA, ENCODE-distal, ReMap
- STARD13: ENCODE-distal
- FRMD6: ENCODE-distal
- NIBAN3 (niban apoptosis regulator 3): ENCODE-distal
- CRYZL1: ENCODE-distal
- GPR183: ENCODE-distal
- KRT222: ENCODE-distal
- MYL2: ENCODE-distal
- CYP1B1: ENCODE-distal
- SERPINB10: ENCODE-distal
- FLG: ENCODE-distal
- CCDC163: ENCODE-proximal
- TSPAN14: ENCODE-distal
- MZT2B: ENCODE-distal
- TNFRSF6B: ENCODE-distal
- RBM25: ENCODE-distal
- ANKRD30BL: ENCODE-proximal
- FAHD2B: ENCODE-distal
- PLCG2: DoRothEA, ENCODE-distal, ReMap
- ZC3H7A: ENCODE-distal
- CIITA: CollecTRI, DoRothEA, ENCODE-distal, ENCODE-proximal, ExTRI, FANTOM4, ReMap; PMID 24204280, 11777970
- ITGAX: CollecTRI, ENCODE-distal, GOA; PMID 28338898
- MLPH: ENCODE-distal
- KRT6A (keratin 6A): ENCODE-distal
- IL1R2: ENCODE-distal
- APBB1IP: DoRothEA, ENCODE-distal, ReMap
- AGR2: ENCODE-distal
- GPR65: ENCODE-distal
- PYGL: ENCODE-distal
- SRCAP (Snf2 related CREBBP activator protein): ENCODE-distal
- AFTPH: ENCODE-distal
- SCEL: ENCODE-distal
- ETFB: ENCODE-distal
- IL12RB1: ENCODE-distal
- CLEC17A: ENCODE-distal
- ITGAL: ENCODE-distal
- SLC45A2: ENCODE-distal
- ERCC1: DoRothEA, ENCODE-distal, ReMap
- CCL3: CollecTRI, CytReg, ENCODE-proximal; PMID 22698399
- GPR87: ENCODE-distal
- TNFRSF17: ENCODE-distal
- SCIMP: ENCODE-proximal
- DARS1: ENCODE-distal
- DENND1C: ENCODE-distal
- RUBCNL: ENCODE-distal
- C19orf33: ENCODE-distal
- KSR1: DoRothEA, ENCODE-proximal, HOCOMOCO, ReMap
- KRT19: ENCODE-distal
- PERP: ENCODE-distal
- DSG1: ENCODE-distal
- UBC: DoRothEA, ENCODE-proximal, ReMap
- KRT17: ENCODE-distal
- CD68: CollecTRI, DoRothEA, DoRothEA-A, ExTRI, GEREDB, HOCOMOCO, PAZAR, SIGNOR, TRRUST; PMID 12676954
- AQP3: ENCODE-distal
- PRNP (prion protein (Kanno blood group)): ENCODE-distal
- THSD4: ENCODE-distal
- PTHLH: ENCODE-distal
- P2RY11: ENCODE-distal
- CORO1A: ENCODE-distal
- PGCKA1: ENCODE-distal
- AURKB: ENCODE-distal
- HCAR2: ENCODE-distal
- ALS2CL: ENCODE-distal
- DEGS2: ENCODE-distal
- IVL: ENCODE-distal
- TGM1: ENCODE-distal
- RNASE7 (ribonuclease A family member 7): ENCODE-distal
- CEACAM21 (CEA cell adhesion molecule 21): ENCODE-distal
- ZNF365: DoRothEA, ENCODE-distal, HOCOMOCO, ReMap
- ICAM3: ENCODE-distal
- ASCL1: ENCODE-distal
- SMAGP: ENCODE-distal
- ARPC1A: ENCODE-distal
- GPR15LG: ENCODE-distal
- CHD6: ENCODE-distal
- SORL1: DoRothEA, ENCODE-distal, HOCOMOCO, ReMap
- SMARCE1: ENCODE-distal
- NCF2: ENCODE-proximal
- SERPINB2: ENCODE-distal
- DSC2: ENCODE-distal
- IL23R: ENCODE-distal
- TLR10: ENCODE-distal
- DSC1: ENCODE-distal
- SLC7A8: ENCODE-distal
- TRIM37: ENCODE-distal
- PGK1: ENCODE-distal
- RHOH: ARACNe-GTEx, DoRothEA, ENCODE-distal, ReMap
- SLC2A5: ENCODE-distal
- CPNE5: ENCODE-distal
- GCLC: ENCODE-distal
- KRT5 (keratin 5): ENCODE-distal
- BCAS4: ENCODE-distal
- LAD1 (ladinin 1): ENCODE-distal
- PSTPIP1: ENCODE-distal
- PRR15L: ENCODE-distal
- RAPGEFL1: ENCODE-distal
- TLR7: ENCODE-distal
- CDKL1: ENCODE-distal
- NCOA3: ENCODE-distal
- KRT75: ENCODE-distal
- B3GNT5: ENCODE-distal
- IL20RB: ENCODE-distal
- IL21R: DoRothEA, ENCODE-distal, ReMap
- MYH14: ENCODE-distal
- LY86: ENCODE-distal
- SERPINB13: ENCODE-distal
- CACNG4: ENCODE-distal
- GJB4: ENCODE-distal
- CALML5: ENCODE-distal
- EVL: ENCODE-distal
- SLC16A14: ENCODE-distal
- CEACAM5: ENCODE-distal
- XG: ENCODE-distal
- CCR7: ENCODE-distal
- ST3GAL1: DoRothEA, ENCODE-distal, ReMap
- IFIT1: ENCODE-distal
- KRT16 (keratin 16): ENCODE-distal
- KIAA0930: ENCODE-distal
- RUNX3: CollecTRI, ENCODE-distal, ExTRI, NTNU.Curated; PMID 21061442
- CXCR1: ENCODE-distal
- PALLD: ENCODE-distal
- RASAL3: ENCODE-distal
- P2RY2: ENCODE-distal
- LYPD3: ENCODE-distal
- RTEL1: ENCODE-distal
- FANCA (FA complementation group A): ENCODE-distal
- LIMK2: ENCODE-distal
- LTB4R2: ENCODE-distal
- P2RY8: ENCODE-distal
- FUT8: ENCODE-distal
- HSH2D: ENCODE-distal
- IL4I1: ENCODE-distal
